# CNR1-DRD2 complex

Organism: Homo sapiens
Source: CORUM
Cell line: HEK293 cells
Purification: coimmunoprecipitation
Reference: PMID 15710746

Subunits (2):
- CNR1 (cannabinoid receptor 1): Cannabinoid receptor 1
- DRD2 (dopamine receptor D2): D(2) dopamine receptor

Synonyms: D2 receptor-CB1 receptor complex; D2R-CB1R complex; Dopamine D2-cannabinoid CB1 receptor complex; D2R-CB1R receptor complex
Functions: G protein-coupled receptor signaling pathway; G protein-coupled dopamine receptor signaling pathway; cannabinoid signaling pathway; ERK1 and ERK2 cascade
Drugs: The presence of the CB1R-D2R heteromer has been reported in the globus pallidus in mice. The heteromer activation is characterized by an antagonistic interaction between the protomers, with CB1R agonists reducing the affinity and hyper-locomotor activity exerted by D2R agonist. For this reason, targeting CB1R-D2R with CB1R agonists in striatum may be a pharmacological alternative to treat irritability or hyperactivity in autism spectrum disorder (ASD). Immunoelectron microscopy suggests that, in mice, CB1R and D2Rs colocalize in GABAergic terminals of the PFC, in which activation of either receptor could suppress GABA release onto layer 5 pyramidal cells. Thus, targeting CB1R–D2R might also represent a novel strategy to improve the excitatory/inhibitory imbalance in ASD (PMID: 33192330).
